Phosphatidylglycerol biosynthesis in Bacillus subtilis (strain 168)

Class: Phospholipid metabolism

Sub-pathway: phosphatidylglycerol from CDP-diacylglycerol
Step 1 of 2: CDP-diacylglycerol--glycerol-3-phosphate 3-phosphatidyltransferase, gene pgsA (BSU16920), UniProt P46322, EC 2.7.8.5
  a CDP-1,2-diacyl-sn-glycerol + sn-glycerol 3-phosphate = a 1,2-diacyl-sn-glycero-3-phospho-(1'-sn-glycero-3'-phosphate) + CMP + H(+) [RHEA:12593]
  Location: Cell membrane; Multi-pass membrane protein
Step 2 of 2: Phosphatidylglycerophosphatase B, gene pgpB (BSU19650), UniProt O34349, EC 3.1.3.27
  a 1,2-diacyl-sn-glycero-3-phospho-(1'-sn-glycero-3'-phosphate) + H2O => a 1,2-diacyl-sn-glycero-3-phospho-(1'-sn-glycerol) + phosphate [RHEA:33751] PMID:28168443
  Location: Cell membrane; Multi-pass membrane protein
  Function: Phosphatase that catalyzes the dephosphorylation of phosphatidylglycerophosphate (PGP) to phosphatidylglycerol (PG) (PubMed:28168443). Also has undecaprenyl pyrophosphate (C55-PP) phosphatase activity, which is required for the biosynthesis of the lipid carrier undecaprenyl phosphate (PubMed:28168443). In vitro, shows a preference for the dephosphorylation of PGP over C55-PP (PubMed:28168443).
  Evidence for the pathway: curator inference (PMID:28168443)
Step 2 of 2: Phosphatidylglycerophosphatase PgpP, gene pgpP (BSU25680), UniProt P54452, EC 3.1.3.27
  a 1,2-diacyl-sn-glycero-3-phospho-(1'-sn-glycero-3'-phosphate) + H2O => a 1,2-diacyl-sn-glycero-3-phospho-(1'-sn-glycerol) + phosphate [RHEA:33751] PMID:39869797
  Function: Phosphatase that catalyzes the dephosphorylation of phosphatidylglycerophosphate (PGP) to phosphatidylglycerol (PG) (PubMed:39869797). Is probably the main and essential PGP phosphatase in B.subtilis (PubMed:39869797). Has low dephosphorylation activity on GMP and glucose-6-phosphate (PubMed:27784292).
  Evidence for the pathway: curator inference (PMID:39869797)
